Regulon: LexA regulon
Organism: Bifidobacterium animalis subsp. lactis AD011
Source: RegPrecise 3
Regulator type: Transcription factor
Regulation mode: repressor
Size: 11 genes in 9 operons
Method: comparative genomics reconstruction; positions are relative to the first gene's start codon
Biological process: SOS response
Effector: DNA damage
Regulator family: LexA
Regulator locus tag: BLA_0790
Regulog: LexA - Bifidobacteriaceae

Regulated operons:
- lexA. Sites: TCGAACAAATGTTCTA at -127 (score 5.8); TCGCACATCTGTTCGA at -94 (score 5.6); TCGAACATCTGTTTGA at -64 (score 5.7). Genes: lexA (BLA_0790): SOS-response repressor and protease LexA (EC 3.4.21.88).
- rarA. Site: TCGAACATTTGTTCGA at -56 (score 6.1). Genes: rarA (BLA_1204): Recombination factor protein RarA.
- recA-recX. Site: TCGAACAAATGTTCGC at -206 (score 5.7). Genes: recA (BLA_0934): Recombinase A; recX (BLA_0935): Regulatory protein RecX.
- dinP2. Site: TCGAACATCTGTTCAG at -29 (score 5.1). Genes: dinP2 (BLA_0349): DNA polymerase IV (EC 2.7.7.7).
- uvrB. Site: TAGAACAGACGTTCGA at -67 (score 5.6). Genes: uvrB (BLA_1496): Excinuclease ABC subunit B.
- lhr. Site: TCGAACATATGTGCGA at -8 (score 5.7). Genes: lhr (BLA_0950): Probable ATP-dependent helicase lhr (EC 3.6.1.-).
- ruvA-ruvB. Site: CCGAACATATGTTCGA at -33 (score 5.8). Genes: ruvA (BLA_1342): Holliday junction DNA helicase RuvA; ruvB (BLA_1341): Holliday junction DNA helicase RuvB.
- uvrA. Site: TCGAACAAGTGTTCGA at -88 (score 5.9). Genes: uvrA (BLA_1372): Excinuclease ABC subunit A.
- dinP1. Site: TCGAACGTTTGTTCGA at -27 (score 5.8). Genes: dinP1 (BLA_1129): DNA polymerase IV (EC 2.7.7.7).
